IIeocolitis
Organism: Homo sapiens
Source: DisGeNet, disease

Members (44):
ADIPOQ, ATG16L1, BACH2, CCL2, CCNY, CIBAR2, CRP, DENND1B, DNMT3A, ERAP2, FN1, FPR2, FUT2, GPBAR1, HLA-DRB1, IFNG, IGF1, IL10, IL12B, IL23R, IL2RA, IL6, IRGM, LEP, MST1, MTHFR, NCF4, NKX2-3, NLRP3, NOD2, NR1H4, PHOX2B, PPARA, PPARG, PTPN2, SLC11A1, SMAD3, TAGAP, TCF7, TLR4, TLR9, TNF, TYK2, VTN